Arpc4: innate immunity interactions
Curated in InnateDB. Organism: Mus musculus.

- Eed interacts with Arpc4 (physical association). coimmunoprecipitation, stem cell, embryo, PMID 24457600; affinity chromatography technology, PMID 24457600